2,2'-dithienyl diselenide
Rattus norvegicus, Comparative Toxicogenomics Database, MeSH C583912

2,2'-dithienyl diselenide results in decreased activity of protein:
- Alad (PMID 22180340)

Interactions in context:
- Dithiothreitol inhibits the reaction [2,2'-dithienyl diselenide results in decreased activity of ALAD protein] (PMID 22180340)

Effects on cell and tissue processes:
- 2,2'-dithienyl diselenide results in decreased drinking behavior (PMID 22180340)
- 2,2'-dithienyl diselenide results in decreased eating behavior (PMID 22180340)
- 2,2'-dithienyl diselenide results in increased glutathione metabolic process, in Brain, Subcellular Fractions (PMID 22180340)
- [2,2'-dithienyl diselenide results in increased glutathione metabolic process] which results in increased oxidation of Glutathione, in Brain, Subcellular Fractions (PMID 22180340)
- 2,2'-dithienyl diselenide results in increased lipid oxidation, in Brain (PMID 22180340)
- [2,2'-dithienyl diselenide results in increased lipid oxidation] which results in increased abundance of Malondialdehyde, in Brain (PMID 22180340)
- 2,2'-dithienyl diselenide results in increased negative regulation of P-type sodium:potassium-exchanging transporter activity, in Brain, Subcellular Fractions (PMID 22180340)
- Dithiothreitol inhibits the reaction [2,2'-dithienyl diselenide results in increased negative regulation of P-type sodium:potassium-exchanging transporter activity], in Brain, Subcellular Fractions (PMID 22180340)
- 2,2'-dithienyl diselenide results in decreased positive regulation of multicellular organism growth (PMID 22180340)
- 2,2'-dithienyl diselenide results in decreased urate metabolic process, in Blood (PMID 22180340)
- [2,2'-dithienyl diselenide results in decreased urate metabolic process] which results in increased abundance of Urea, in Blood (PMID 22180340)
